iJN678: Reactions with no subsystem
Organism: Synechocystis sp. PCC 6803
13 reactions and 72 genes.

- CO2 + H2O <=> H+ + Bicarbonate in the cytosol. HCO3 equilibration reaction (EC 4.2.1.1), encoded by icfA or icfA.
- H+ + NADPH + 0.5 O2 => H2O + NADP+ in the cytosol. Mehler reaction (EC 1.6.3.2), encoded by sll1521 or sll0550.
- Plastoquinone [periplasm] + Succinate [cytosol] => Fumarate [cytosol] + Plastoquinol [periplasm]. Succinate dehydrogenase (periplasm), encoded by frdA and sdhB and sdhB.
- 2 Reduced ferredoxin [cytosol] + 2 H+ [cytosol] + Plastoquinone [thylakoid] => 2 Oxidized ferredoxin [cytosol] + Plastoquinol [thylakoid]. Cyclic Electron Flow, encoded by ssr2016.
- 2 Reduced ferredoxin + H+ + NADP+ <=> 2 Oxidized ferredoxin + NADPH in the cytosol. Ferredoxin---NADP+ reductase (EC 1.18.1.2), encoded by (petF or petF or petF or petF) and isiB and petH.
- 2 Oxidized ferredoxin [cytosol] + 2 Plastocyanin(Cu+) [thylakoid] + 2 Light [cytosol] => 2 Reduced ferredoxin [cytosol] + 2 Plastocyanin(Cu2+) [thylakoid]. Photosystem I (plastocyanin), encoded by psaA and psaB and psaC and psaD and psaE and psaF and psaI and psaJ and (psaK or psaK) and psaL and psaM.
- 2 H+ [cytosol] + 2 Plastocyanin(Cu2+) [thylakoid] + Plastoquinol [thylakoid] => 4 H+ [thylakoid] + 2 Plastocyanin(Cu+) [thylakoid] + Plastoquinone [thylakoid]. Cytochrome b6/f complex, encoded by petA and petB and petC and petC and petC and petD and petE and petG and ssl3803 and petM and ycf6 and cpcA and cpcB and cpcC and cpcC and cpcD and cpcE and cpcF and cpcG and cpcG and apcA and apcB and apcC and apcD and apcE and apcF.
- 4 H+ [cytosol] + 0.5 O2 [thylakoid] + 2 Plastocyanin(Cu+) [thylakoid] => H2O [thylakoid] + 2 H+ [thylakoid] + 2 Plastocyanin(Cu2+) [thylakoid]. Cytochrome c oxidase, synechocystis (2 protons), encoded by (ctaD or ctaD) and (ctaC or ctaC) and (ctaE or ctaE).
- H2O [thylakoid] + 2 H+ [cytosol] + 2 Light [cytosol] + Plastoquinone [thylakoid] => 2 H+ [thylakoid] + 0.5 O2 [thylakoid] + Plastoquinol [thylakoid]. Photosystem II, encoded by psbA3 and psbA1 and psbA2 and psbD and psbD2 and psbB and psbC and psbE and psbF and psbH and psbI and psbJ and psbK and psbL and psbM and psbN and psbO and sll1418 and psbU and psbV and psb13 and slr1739 and psbX and ycf32 and psbZ.
- 0.5 O2 + Plastoquinol => H2O + Plastoquinone in the thylakoid. Cytochrome oxidase bd (plastocianine-8  2 protons) (lumen), encoded by cydA and cydB.
- 2 Ferricytochrome c6 [thylakoid] + 2 H+ [cytosol] + Plastoquinol [thylakoid] => 2 Ferrocytochrome c6 [thylakoid] + 4 H+ [thylakoid] + Plastoquinone [thylakoid]. Cytochrome b6/f complex, encoded by petA and petB and petC and petC and petC and petD and petE and petG and ssl3803 and petM and ycf6 and cpcA and cpcB and cpcC and cpcC and cpcD and cpcE and cpcF and cpcG and cpcG and apcA and apcB and apcC and apcD and apcE and apcF.
- 2 Oxidized ferredoxin [cytosol] + 2 Ferrocytochrome c6 [thylakoid] + 2 Light [cytosol] => 2 Reduced ferredoxin [cytosol] + 2 Ferricytochrome c6 [thylakoid]. Photosystem I (ferrocytochrome), encoded by psaA and psaB and psaC and psaD and psaE and psaF and psaI and psaJ and (psaK or psaK) and psaL and psaM.
- 2 Ferrocytochrome c6 [thylakoid] + 4 H+ [cytosol] + 0.5 O2 [thylakoid] => 2 Ferricytochrome c6 [thylakoid] + H2O [thylakoid] + 2 H+ [thylakoid]. Cytochrome c oxidase, synechocystis (2 protons), encoded by (ctaD or ctaD) and (ctaC or ctaC) and (ctaE or ctaE).

Genes: ssr2016, petA, petB, petC, petD, petE, petG, ssl3803, petM, ycf6, cpcA, cpcB, cpcC, cpcD, cpcE, cpcF, cpcG, apcA, apcB, apcC, apcD, apcE, apcF, cydA, cydB, petF, isiB, petH, icfA, psbA3, psbA1, psbA2, psbD, psbD2, psbB, psbC, psbE, psbF, psbH, psbI, psbJ, psbK, psbL, psbM, psbN, psbO, sll1418, psbU, psbV, psb13, slr1739, psbX, ycf32, psbZ, psaA, psaB, psaC, psaD, psaE, psaF, psaI, psaJ, psaK, psaL, psaM, sll1521, sll0550, frdA, sdhB, ctaD, ctaC, ctaE